3,4,3',4'-tetrachlorobiphenyl
Macaca mulatta, Comparative Toxicogenomics Database, MeSH C028451

Effects on cell and tissue processes:
- 3,4,3',4'-tetrachlorobiphenyl results in decreased cell differentiation, in Stomach, Epithelial Cells (PMID 6434722)
- 3,4,3',4'-tetrachlorobiphenyl affects cell population proliferation, in Stomach, Epithelial Cells (PMID 6434722)
